Ankrah2021 - Genome scale metabolic model of Drosophila gut microbe Lactobacillus brevis (BioModels MODEL2002040005): Fatty acid metabolism
Organism: Levilactobacillus brevis
4 reactions and 3 genes.

reaction | equation | compartment | EC | gene rule | PMID
Fatty acid enoyl isomerase FabM reaction | trans-Hexadec-2-enoyl-[acyl-carrier protein] <=> cis-Hexadec-2-enoyl-[acyl-carrier protein] | cytoplasm | - | non-geneassociatedreaction | -
Fatty acid enoyl isomerase FabM reaction 181 | trans-Octadec-2-enoyl-[acyl-carrier-protein] <=> cis-Octadec-2-enoyl-[acyl-carrier-protein] | cytoplasm | - | non-geneassociatedreaction | -
Beta ketoacyl ACP synthase III | Acetyl-CoA + H+ + Malonyl-[acyl-carrier protein] => Acetoacetyl-[acyl-carrier protein] + CO2 + Coenzyme A | cytoplasm | - | LbDm2_0300 or LbDm2_0300 | -
Acetyl-CoA C-acetyltransferase | 2 Acetyl-CoA <=> Acetoacetyl-CoA + Coenzyme A | cytoplasm | 2.3.1.9 | LbDm2_1798 | -